Candidate Homo sapiens genes, from OCR of the figure and alias matching: MB, SIRT1, BDNF, CP
Candidate Mus musculus genes, from OCR of the figure and alias matching: Mb, Sirt1, nt, Bdnf, Cp

Caption: MB is involved in anti-inflammation by suppressing iNOS/NO-NF-κB pathway. (A) Basically, MB downregulates both eNOS and sGC that are major factors converting GTP to cGMP, ultimately leading to vasoconstriction. (B) Upon tissue injury, iNOS functions as a strong inflammatory mediator in different types of cells. It inhibits Sirt1 activation by NO-mediated S-nitrosylation, which in turn activates NF-κB and p53 to facilitate inflammatory cytokine expression and apoptosis, respectively. Of note, NF-κB activation intensifies these events by activating iNOS/NO-NF-κB pathway. Conversely, MB directly abates iNOS expression and moreover decreases the binding of NF-κB to iNOS promoter, which consequently interrupts this inflammatory signaling. (C) Meanwhile, NMDA receptors are activated during nerve injury and induces Ca2+ influx, which then results in the excessive expression of nNOS and markedly activates nNOS/NO signaling. The increased NO production stimulates NMDA receptors and triggers NO/cGMP/PKG cascade, which promotes the subsequent BNDF upregulation and neurotransmitter release and ultimately induces long-term hyperexcitability and central sensitization. Notably, BDNF and peroxynitrite potentiate NMDA receptors, which stimulate nNOS expression again. However, MB weakens these responses by inhibiting nNOS and sGC activation, thus may prevent the development of persistent pain.LTH, long-term hyperexcitability; STZ, sensitization; NT, neurotransmitter; CP, chronic pain.
Paper: Methylene Blue Application to Lessen Pain: Its Analgesic Effect and Mechanism. Seung Won Lee, et al. Front Neurosci. 2021;15:663650. PMC8165385, F1
Pathway figure: Methylene Blue Application to Lessen Pain: Its Analgesic Effect and Mechanism
